Chemokine signalling pathway
Chemokines Signature and T Cell Dynamics in Leishmaniasis: Molecular Insight and Therapeutic Application. Shreya Upadhyay, et al. Expert Rev Mol Med. 2025;27(NA). PMC11707835, F1

Chemokine signalling pathway.Chemokine receptor (CKR) remains in an inactive stage in which chemokine is not associated with it, and G-protein is in an inactive state and bound with GDP. CKR on interaction with specific chemokine triggers the activation of the bound heterotrimeric G-protein composed of αβγ subunits which leads to an exchange of GDP with GTP and dissociation of the heterotrimeric G protein complex into Gα and Gβγ subunits where GTP remains attached to Gα subunit. Depending on the nature of the inducing signal and types of Gα protein, different signalling pathways get activated. (a) Gαi inhibits the activity of adenylate cyclase enzyme and reduces the cAMP generation; (b) Gαs stimulate the activity of adenylate cyclase enzyme and stimulates the production of cAMP which further activates PKA; (c) Gα12/13 activates rho-family GTPase and regulate the actin cytoskeleton remodelling; (d) Gαq (or Gβγ) activate PLC-β enzyme which cleaves PIP2, located in the plasma membrane, into DAG molecules and intracellular secondary messenger IP3. DAG further activate PKC and IP3 binds to its receptor on endoplasmic reticulum (ER) causing Ca2+ release into the cytoplasm; (d) Gβγ can also activate the Akt pathway, MAP kinase pathway, and Ca2+ dependent pathway. (d) Both the Gα and Gβγ subunits are capable of initiating a downstream signalling cascade that results in a range of cellular activities, including changes in cytoskeleton dynamics and cell migration that ultimately regulate the physiological and pathological response of the cells

Possible Homo sapiens genes, matched automatically to the figure's text: CXCL10, CXCL11, CXCL12, CXCL13, CXCL14, CXCL9, PF4, CXCL1, CXCL2, CXCL3, CXCL5, CXCL6, CXCL8, PPBP, ACKR2, CCR1, CCR10, CCR2, CCR3, CCR4, CCR5, CCR6, CCR7, CCR8, CCR9, ACKR4, CCRL2, CX3CR1, CXCR1, CXCR2, CXCR3, CXCR4, CXCR5, CXCR6, ACKR3, XCR1, MTG1, ARHGEF2, SLC2A4RG, KRAS, HRAS, NRAS, AKT1, AKT2, AKT3, SGSM3, GNAQ, GAST, GALNS, PAGR1, ATP8A2, RHO, RHOD, RHOA, RHOB, RHOC, PLCB1, PLCB2, PLCB3, PLCB4, ACTA1, ACTA2, ACTB, ACTC1, ACTG1, ACTG2, PRKAR1A, PRKAR1B, PRKAR2A, PRKAR2B, PRKACA, PRKACB, PRKACG, PRRT2, PRKCA, PRKCB, PRKCD, PRKCE, PRKCG, PRKCH, PRKCI, PRKCQ, PRKCZ, PRKD3, CAMP
